MNXR190692: Aminopropylcadaverine synthase

Reaction: S-methyl-5'-thioadenosine (MNXM1101977) + H(+) (MNXM1) + aminopropylcadaverine (MNXM6170) = S-adenosyl 3-(methylsulfanyl)propylamine (MNXM1103325) + cadaverine (MNXM943)
Mass and charge balanced.
Compounds:
- S-methyl-5'-thioadenosine (MNXM1101977; chebi:17509), C11H15N5O3S, charge 0, SMILES CSC[C@H]1O[C@@H](N2C=NC3=C2N=CN=C3N)[C@H](O)[C@@H]1O
- H(+) (MNXM1; mnx:PROTON), H, charge 1, SMILES [H+]
- aminopropylcadaverine (MNXM6170; chebi:64858), C8H24N3, charge 3, SMILES [NH3+]CCCCC[NH2+]CCC[NH3+]
- S-adenosyl 3-(methylsulfanyl)propylamine (MNXM1103325; chebi:57443), C14H24N6O3S, charge 2, SMILES C[S+](CCC[NH3+])C[C@H]1O[C@@H](N2C=NC3=C(N)N=CN=C32)[C@H](O)[C@@H]1O
- cadaverine (MNXM943; chebi:58384), C5H16N2, charge 2, SMILES [NH3+]CCCCC[NH3+]
EC numbers: 2.5.1; 2.5.1.104 (N(1)-aminopropylagmatine synthase); 2.5.1.16 (spermidine synthase)

The same reaction in each source database:
- BiGG APCS (Aminopropylcadaverine synthase): 5-Methylthioadenosine + H+ + N-3-aminopropyl-1,5-diaminopentane = 1,5-Diaminopentane + S-Adenosylmethioninamine
- KEGG R08359 (S-adenosylmethioninamine:cadaverine 3-aminopropyltransferase): S-Adenosylmethioninamine + Cadaverine <=> 5'-Methylthioadenosine + Aminopropylcadaverine
- MetaCyc RXN0-5217: cadaverine + S-adenosyl 3-(methylsulfanyl)propylamine => H+ + aminopropylcadaverine + S-methyl-5'-thioadenosine
- Rhea 33387: cadaverine + S-adenosyl 3-(methylsulfanyl)propylamine = aminopropylcadaverine + S-methyl-5'-thioadenosine + H(+)
- SABIO-RK 14104: Cadaverine + S-Adenosylmethioninamine = 5'-Deoxy-5'-(methylthio)adenosine + Aminopropylcadaverine
- ModelSEED rxn12049 (S-adenosylmethioninamine:cadaverine 3-aminopropyltransferase; R08359): S-Adenosylmethioninamine + Cadaverine = H+ + 5-Methylthioadenosine + Aminopropylcadaverine
